# Nicotinate and Nicotinamide Metabolism (SMP0000048, PW000151)

Organism: Homo sapiens
Category: Metabolite Pathway / Metabolic

## Summary
Nicotinate (niacin) and nicotinamide - more commonly known as vitamin B3 - are precursors of the coenzymes nicotinamide-adenine dinucleotide (NAD+) and nicotinamide-adenine dinucleotide phosphate (NADP+). NAD+ synthesis occurs either de novo from amino acids, or a salvage pathway from nicotinamide. Most organisms use the de novo pathway whereas the savage pathway is only typically found in mammals. The specifics of the de novo pathway varies between organisms, but most begin by forming quinolinic acid (QA) from tryptophan (Trp) in animals, or aspartic acid in some bacteria (intestinal microflora) and plants. Nicotinate-nucleotide pyrophosphorylase converts QA into nicotinic acid mononucleotide (NaMN) by transfering a phosphoribose group. Nicotinamide mononucleotide adenylyltransferase then transfers an adenylate group to form nicotinic acid adenine dinucleotide (NaAD). Lastly, the nicotinic acid group is amidated to form a nicotinamide group, resulting in a molecule of nicotinamide adenine dinucleotide (NAD). Additionally, NAD can be phosphorylated to form NADP. The salvage pathway involves recycling nicotinamide and nicotinamide-containing molecules such as nicotinamide riboside. The precursors are fed into the NAD+ biosynthetic pathwaythrough adenylation and phosphoribosylation reactions. These compounds can be found in the diet, where the mixture of nicotinic acid and nicotinamide are called vitamin B3 or niacin. These compounds are also produced within the body when the nicotinamide group is released from NAD+ in ADP-ribose transfer reactions.

## Steps
1. NAD + Adenosine triphosphate => Adenosine diphosphate + NADP; catalysed by NAD kinase (NADK); EC 2.7.1.23; in Cytosol
2. NAD + NADPH => NADH + NADP; catalysed by NAD(P) transhydrogenase, mitochondrial (NNT); EC 1.6.1.2; in Mitochondrion
3. Niacinamide + S-Adenosylmethionine => S-Adenosylhomocysteine + 1-Methylnicotinamide; catalysed by Nicotinamide N-methyltransferase (NNMT); EC 2.1.1.1; in Cytosol
4. Oxygen + 1-Methylnicotinamide + Water => Hydrogen peroxide + N1-Methyl-4-pyridone-3-carboxamide; catalysed by Aldehyde oxidase (AOX1); in Cytosol
5. Oxygen + 1-Methylnicotinamide + Water => N1-Methyl-2-pyridone-5-carboxamide + Hydrogen peroxide; catalysed by Aldehyde oxidase (AOX1); in Cytosol
6. Niacinamide + Ribose-1-arsenate => Phosphoric acid + Nicotinamide riboside; catalysed by Purine nucleoside phosphorylase (PNP); EC 2.4.2.1; in Cytosol
7. Phosphate + Nicotinamide riboside => Nicotinamide ribotide + Water; catalysed by Cytosolic purine 5'-nucleotidase (NT5C2); EC 3.1.3.5; in Cytosol
8. Adenosine diphosphate ribose + Niacinamide <=> NAD + Water; catalysed by ADP-ribosyl cyclase 2 (BST1); EC 3.2.2.6; in Cytosol
9. NAD + Water <=> Nicotinamide ribotide + Adenosine monophosphate; catalysed by Ectonucleotide pyrophosphatase/phosphodiesterase family member 1 (ENPP1); in Cytosol
10. Phosphate + Adenosine diphosphate ribose + Niacinamide <=> NADP + Water; catalysed by ADP-ribosyl cyclase 2 (BST1); EC 3.2.2.6; in Cytosol
11. NAD + Pyrophosphate => Nicotinamide ribotide + Adenosine triphosphate; catalysed by Nicotinamide mononucleotide adenylyltransferase 2 (NMNAT2); in Cytosol
12. Water + NAD => Nicotinamide ribotide + Adenosine monophosphate; catalysed by Peroxisomal NADH pyrophosphatase NUDT12 (NUDT12); EC 3.6.1.22; in Peroxisome
13. Phosphoric acid + Nicotinate D-ribonucleoside => Nicotinic acid + Hydrogen Ion + Ribose 1-phosphate; catalysed by Purine nucleoside phosphorylase (PNP); EC 2.4.2.1; in Cytosol
14. Phosphoribosyl pyrophosphate + Niacinamide <=> Nicotinamide ribotide + Pyrophosphate; catalysed by Nicotinamide phosphoribosyltransferase (NAMPT); EC 2.4.2.12; in Cytosol
15. Nicotinic acid mononucleotide + Pyrophosphate + Carbon dioxide => Phosphoribosyl pyrophosphate + Quinolinic acid; catalysed by Nicotinate-nucleotide pyrophosphorylase [carboxylating] (QPRT); EC 2.4.2.19; in Cytosol
16. Nicotinic acid mononucleotide + Water => Phosphate + Nicotinate D-ribonucleoside; catalysed by Cytosolic purine 5'-nucleotidase (NT5C2); EC 3.1.3.5; in Cytosol
17. Adenosine triphosphate + Nicotinate D-ribonucleoside => Nicotinic acid mononucleotide + Adenosine diphosphate; catalysed by Nicotinamide riboside kinase 1 (NMRK1); in Cytosol
18. Nicotinic acid mononucleotide + Adenosine triphosphate => Pyrophosphate + Nicotinic acid adenine dinucleotide; catalysed by Nicotinamide mononucleotide adenylyltransferase 2 (NMNAT2); in Cytosol
19. Nicotinic acid adenine dinucleotide + Water => 2 Nicotinic acid mononucleotide; catalysed by Peroxisomal NADH pyrophosphatase NUDT12 (NUDT12); EC 3.6.1.22; in Cytosol
20. Nicotinic acid adenine dinucleotide + Water => Nicotinic acid mononucleotide + Adenosine monophosphate; catalysed by Peroxisomal NADH pyrophosphatase NUDT12 (NUDT12); EC 3.6.1.22; in Cytosol
21. Adenosine triphosphate + L-Glutamine + Nicotinic acid adenine dinucleotide + Water => NAD + Adenosine monophosphate + Pyrophosphate + L-Glutamic acid; catalysed by Glutamine-dependent NAD(+) synthetase (NADSYN1); EC 6.3.5.1; in Cytosol

## Linked pathways
Tryptophan Metabolism (SMP0000063) via Quinolinic acid

## Proteins
Nicotinamide phosphoribosyltransferase (NAMPT, P43490); Ectonucleotide pyrophosphatase/phosphodiesterase family member 1 (ENPP1, P22413); Aldehyde oxidase (AOX1, Q06278); Nicotinamide mononucleotide adenylyltransferase 2 (NMNAT2, Q9BZQ4); Nicotinate-nucleotide pyrophosphorylase [carboxylating] (QPRT, Q15274); NAD kinase (NADK, O95544); Peroxisomal NADH pyrophosphatase NUDT12 (NUDT12, Q9BQG2); Nicotinamide N-methyltransferase (NNMT, P40261); Nicotinamide riboside kinase 1 (NMRK1, Q9NWW6); Glutamine-dependent NAD(+) synthetase (NADSYN1, Q6IA69); ADP-ribosyl cyclase 2 (BST1, Q10588); NAD(P) transhydrogenase, mitochondrial (NNT, Q13423); Purine nucleoside phosphorylase (PNP, P00491); Cytosolic purine 5'-nucleotidase (NT5C2, P49902)

## Metabolites
1-Methylnicotinamide; Adenosine diphosphate; Adenosine diphosphate ribose; Adenosine monophosphate; Adenosine triphosphate; Carbon dioxide; Hydrogen Ion; Hydrogen peroxide; L-Glutamic acid; L-Glutamine; N1-Methyl-2-pyridone-5-carboxamide; N1-Methyl-4-pyridone-3-carboxamide; NAD; NADH; NADP; NADPH; Niacinamide; Nicotinamide riboside; Nicotinamide ribotide; Nicotinate D-ribonucleoside; Nicotinic acid; Nicotinic acid adenine dinucleotide; Nicotinic acid mononucleotide; Oxygen; Phosphate; Phosphoribosyl pyrophosphate; Phosphoric acid; Pyrophosphate; Quinolinic acid; Ribose 1-phosphate; Ribose-1-arsenate; S-Adenosylhomocysteine; S-Adenosylmethionine; Water

## References
PMID 7798152, PMID 18429699, PMID 27251379, PMID 24028540, PMID 23526664, PMID 24975217, PMID 8182091, PMID 8575745, PMID 15489334, PMID 17022944, PMID 23857892, PMID 8248161, PMID 8931706